Data on one enzyme class from the literature (BRENDA)
Reaction: L-alanyl-tRNAAla + UDP-N-acetyl-alpha-D-muramoyl-L-alanyl-D-glutamyl-L-lysyl-D-alanyl-D-alanine = tRNAAla + UDP-N-acetyl-alpha-D-muramoyl-L-alanyl-D-glutamyl-N6-(L-alanyl)-L-lysyl-D-alanyl-D-alanine

Reaction and mechanism:
- L-alanyl-tRNAAla + UDP-N-acetyl-alpha-D-muramoyl-L-alanyl-D-glutamyl-L-lysyl-D-alanyl-D-alanine = tRNAAla + UDP-N-acetyl-alpha-D-muramoyl-L-alanyl-D-glutamyl-N6-(L-alanyl)-L-lysyl-D-alanyl-D-alanine (catalysis via a ternary complex); Weissella viridescens [Hegde 2003]
- L-alanyl-tRNAAla + UDP-N-acetyl-alpha-D-muramoyl-L-alanyl-D-glutamyl-L-lysyl-D-alanyl-D-alanine = tRNAAla + UDP-N-acetyl-alpha-D-muramoyl-L-alanyl-D-glutamyl-N6-(L-alanyl)-L-lysyl-D-alanyl-D-alanine (transfer of L-Ala to epsilon-amino group of L-lysine of UDP-UDP-acetylmuramoylpentapeptide in an ordered sequential mechanism); Weissella viridescens [Hegde 2003]

Natural substrates and products:
- FemXWv transferase adds the first residue of the L-Ala-L-Ser-L-Ala side chain onto the nucleotide precursor UDP-MurNAc-pentadepsipeptide; Weissella viridescens [Fonvielle 2009]
- catalyses the transfer of L-Ala from Ala-tRNAAla to the peptidoglycan precursor UDP-MurNAc-pentapeptide in order to introduce the first residue of an L-Ala-L-Ser-L-Ala side chain; Weissella viridescens [Chemama 2009]
- L-alanyl-tRNAAla + UDP-N-acetyl-alpha-D-muramoyl-L-alanyl-D-glutamyl-L-lysyl-D-alanyl-D-alanine -> tRNAAla + UDP-N-acetyl-alpha-D-muramoyl-L-alanyl-D-glutamyl-N6-(L-alanyl)-L-lysyl-D-alanyl-D-alanine; Weissella viridescens [Mellal 2013]
- L-alanyl-tRNAAla + UDP-N-acetylmuramoyl-L-alanyl-D-glutamyl-L-lysyl-D-alanyl-D-alanine -> tRNAAla + UDP-N-acetylmuramoyl-L-alanyl-D-glutamyl-N6-(L-alanyl)-L-lysyl-D-alanyl-D-alanine (production of precursors for branched chain peptidoglycans); Weissella viridescens, Weissella viridescens CIP 102810 / ATCC 12706 [Maillard 2005]
- L-alanyl-tRNAAla + UDP-N-acetylmuramoyl-L-alanyl-D-glutamyl-L-lysyl-D-alanyl-D-alanine -> tRNAAla + UDP-N-acetylmuramoyl-L-alanyl-D-glutamyl-N6-(L-alanyl)-L-lysyl-D-alanyl-D-alanine (production of precursors for branched chain peptidoglycans, involved in the synthesis of bacterial cell walls); Weissella viridescens [Biarrotte-Sorin 2004]
- L-alanyl-tRNAAla + UDP-N-acetylmuramoyl-L-alanyl-D-glutamyl-L-lysyl-D-alanyl-D-alanine => tRNAAla + UDP-N-acetylmuramoyl-L-alanyl-D-glutamyl-N6-(L-alanyl)-L-lysyl-D-alanyl-D-alanine (involved in peptidoglucan metabolism, responsible for interpeptide bridges); Weissella viridescens [Plapp 1970]

Substrates and products:
- also utilizes UDP-N-acetylmuramoylpentapeptide containing L-ornithine as substrate; Weissella viridescens [Hegde 2003]
- enzyme highly specific for UDP-N-acetylmuramoyl-L-alanyl-D-glutamyl-L-lysyl-D-alanyl-D-alanine, only traces of activity with UDP-N-acetylmuramoyl-tripeptide or UDP-N-acetylmuramoyl-tetrapeptide or derivatives of UDP-N-acetylmuramoyl-pentapeptide; Weissella viridescens, Weissella viridescens CIP 102810 / ATCC 12706 [Maillard 2005]
- glycyl-tRNAGly + UDP-N-acetylmuramoyl-L-alanyl-D-glutamyl-L-lysyl-D-alanyl-D-alanine => tRNAGly + UDP-N-acetylmuramoyl-L-alanyl-D-glutamyl-N6-(glycyl)-L-lysyl-D-alanyl-D-alanine (poor substrate); Weissella viridescens [Plapp 1970]
- L-alanyl-tRNA(Ala) + UDP-N-acetylmuramoyl-pentapeptide containing L-lysine <=> ?; Weissella viridescens [Hegde 2003]
- L-alanyl-tRNAAla + UDP-N-acetylmuramoyl-L-alanyl-D-glutamyl-L-lysyl-D-alanyl-D-alanine -> tRNAAla + UDP-N-acetylmuramoyl-L-alanyl-D-glutamyl-N6-(L-alanyl)-L-lysyl-D-alanyl-D-alanine; Weissella viridescens, Weissella viridescens CIP 102810 / ATCC 12706 [Hegde 2003, Maillard 2005, Biarrotte-Sorin 2004]
- L-alanyl-tRNAAla + UDP-N-acetylmuramoyl-L-alanyl-D-glutamyl-L-lysyl-D-alanyl-D-alanine => tRNAAla + UDP-N-acetylmuramoyl-L-alanyl-D-glutamyl-N6-(L-alanyl)-L-lysyl-D-alanyl-D-alanine (no strict specificity for tRNA-carrier: tRNACys can replace tRNAAla, tRNA from other species can substitute to some extent for the homologous tRNA from Lactobacillus viridescens, higher specificity for transferred amino acid: amino acids with larger substituents are no substrates, UDP-acetylmuramyl-L-Ala-D-Glu-meso-diaminopimelic acid-D-Ala-D-Ala can replace UDP-acetylmuramyl-L-Ala-D-Glu-L-Lys-D-Ala-D-Ala at 15% the transfer rate); Weissella viridescens [Plapp 1970]
- L-alanyl-tRNAAla + UDP-N-acetylmuramoyl-L-alanyl-D-glutamyl-L-lysyl-D-alanyl-D-alanine => tRNAAla + UDP-N-acetylmuramoyl-L-alanyl-D-glutamyl-N6-(L-alanyl)-L-lysyl-D-alanyl-D-alanine (poor or no acceptors are acetylmuramoyl- and phosphoacetylmuramoyl-L-Ala-L-Glu-L-Lys-D-Ala-D-Ala or UDP-acetylmuramoyl-L-Ala-L-Glu-L-Lys); Weissella viridescens [Plapp 1970]
- L-alanyl-tRNASer + UDP-N-acetylmuramoyl-L-alanyl-D-glutamyl-L-lysyl-D-alanyl-D-alanine -> tRNASer + UDP-N-acetylmuramoyl-L-alanyl-D-glutamyl-N6-(L-alanyl)-L-lysyl-D-alanyl-D-alanine; Weissella viridescens [Hegde 2003]
- L-cysteinyl-tRNACys + UDP-N-acetylmuramoyl-L-alanyl-D-glutamyl-L-lysyl-D-alanyl-D-alanine => tRNACys + UDP-N-acetylmuramoyl-L-alanyl-D-glutamyl-N6-(L-cysteinyl)-L-lysyl-D-alanyl-D-alanine; Weissella viridescens [Plapp 1970]
- L-seryl-tRNASer + UDP-N-acetylmuramoyl-L-alanyl-D-glutamyl-L-lysyl-D-alanyl-D-alanine -> tRNASer + UDP-N-acetylmuramoyl-L-alanyl-D-glutamyl-N6-(L-seryl)-L-lysyl-D-alanyl-D-alanine; Weissella viridescens [Hegde 2003]
- L-seryl-tRNASer + UDP-N-acetylmuramoyl-L-alanyl-D-glutamyl-L-lysyl-D-alanyl-D-alanine => tRNASer + UDP-N-acetylmuramoyl-L-alanyl-D-glutamyl-N6-(L-seryl)-L-lysyl-D-alanyl-D-alanine (about half as effective as L-alanyl-tRNA); Weissella viridescens [Plapp 1970]

Metals and ions:
- no activation by EDTA or metal ions; Weissella viridescens [Plapp 1970]

Inhibitors (-):
- no inhibition by EDTA or metal ions; Weissella viridescens [Plapp 1970]
- aminoacyl-tRNA analogue C; Weissella viridescens [Chemama 2009]
- aminoacyl-tRNA analogue C'; Weissella viridescens [Chemama 2009]
- oxa-helixAla; Weissella viridescens [Fonvielle 2009]
- oxa-helixGly; Weissella viridescens [Fonvielle 2009]
- oxa-helixSer; Weissella viridescens [Fonvielle 2009]
- Ser-tRNA (versus UDP-acetylmuramoylpentapeptide); Weissella viridescens [Hegde 2003]
- UDP-N-acetylmuramoyl-L-alanyl-D-glutamyl-L-lysyl-D-alanyl-D-alanine (product inhibition); Weissella viridescens [Hegde 2003]

Ki:
- 0.048 mM for UDP-N-acetylmuramoyl-L-alanyl-D-glutamyl-L-lysyl-D-alanyl-D-alanine (product inhibition); Weissella viridescens [Hegde 2003]
- 0.248 mM for Ser-tRNA (versus UDP-acetylmuramoylpentapeptide); Weissella viridescens [Hegde 2003]

IC50:
- 0.0014 mM for oxa-helixAla; Weissella viridescens [Fonvielle 2009]
- 0.0024 mM for aminoacyl-tRNA analogue C; Weissella viridescens [Chemama 2009]
- 0.0041 mM for aminoacyl-tRNA analogue C'; Weissella viridescens [Chemama 2009]
- 0.015 mM for oxa-helixSer; Weissella viridescens [Fonvielle 2009]
- 0.067 mM for oxa-helixGly; Weissella viridescens [Fonvielle 2009]

KM:
- 0.0002 mM for UDP-acetylmuramoylpentapeptide; Weissella viridescens [Plapp 1970]
- 0.0017 mM for L-alanyl-tRNA (pH 7.5, 30°C); Weissella viridescens [Maillard 2005]
- 0.015 mM for L-alanyl-tRNA(Ala) (Ala-tRNAAla from E. coli, recombinant wild-type); Weissella viridescens [Hegde 2003]
- 0.042 mM for UDP-acetylmuramoylpentapeptide (recombinant wild-type); Weissella viridescens [Hegde 2003]
- 0.054 mM for L-alanyl-tRNA(Ala) (Ala-tRNAAla from E. coli, recombinant mutant E320Q); Weissella viridescens [Hegde 2003]
- 0.061 mM for L-alanyl-tRNA(Ala) (Ala-tRNAAla from E. coli, recombinant mutant D109N); Weissella viridescens [Hegde 2003]
- 0.067 mM for UDP-acetylmuramoylpentapeptide (recombinant mutant E320Q); Weissella viridescens [Hegde 2003]
- 0.079 mM for UDP-N-acetylmuramoyl-L-alanyl-D-glutamyl-L-lysyl-D-alanyl-D-alanine (pH 7.5, 30°C); Weissella viridescens [Maillard 2005]
- 0.165 mM for UDP-acetylmuramoylpentapeptide (recombinant mutant D109N); Weissella viridescens [Hegde 2003]

kcat:
- 0.183 s-1 for L-alanyl-tRNAAla (recombinant mutant D109N); Weissella viridescens [Hegde 2003]
- 0.917 s-1 for L-alanyl-tRNAAla (recombinant mutant E320Q); Weissella viridescens [Hegde 2003]
- 11 s-1 for L-alanyl-tRNAAla (recombinant wild-type); Weissella viridescens [Hegde 2003]
- 26.7 s-1 for L-alanyl-tRNA (pH 7.5, 30°C); Weissella viridescens [Maillard 2005]

Specific activity:
- relative activity of FemXWv for the transfer of L-Ala from helixAla to UDP-MurNAc-pentapeptide 100%; Weissella viridescens [Fonvielle 2009]
- relative activity of FemXWv for the transfer of L-Ala from helixGly to UDP-MurNAc-pentapeptide 2.9%; Weissella viridescens [Fonvielle 2009]
- relative activity of FemXWv for the transfer of L-Ala from helixSer to UDP-MurNAc-pentapeptide 31%; Weissella viridescens [Fonvielle 2009]
- 276 µmol/min/mg (purified enzyme); Weissella viridescens [Plapp 1970]

Localisation:
- cytosol; Weissella viridescens [Plapp 1970]

Variants:
- D109N (site-directed mutagenesis, loss of 99% activity compared to the wild-type); Weissella viridescens [Hegde 2003]
- E205Q (site-directed mutagenesis, unaltered activity compared to the wild-type); Weissella viridescens [Hegde 2003]
- E215Q (site-directed mutagenesis, loss of 15% activity compared to the wild-type); Weissella viridescens [Hegde 2003]
- E316Q (site-directed mutagenesis, loss of 60% activity compared to the wild-type); Weissella viridescens [Hegde 2003]
- E320Q (site-directed mutagenesis, loss of 96% activity compared to the wild-type); Weissella viridescens [Hegde 2003]
- F70L (35% loss of activity); Weissella viridescens [Maillard 2005]
- K36M (activity complete abolished); Weissella viridescens [Maillard 2005]
- K36R (160-fold reduction of activity, 5.4-fold increased Km for UDP-N-acetylmuramoyl-L-alanyl-D-glutamyl-L-lysyl-D-alanyl-D-alanine); Weissella viridescens [Maillard 2005]
- R211K (17000-fold reduction of activity, no effect on Km for Ala-tRNA, Km for UDP-N-acetylmuramoyl-L-alanyl-D-glutamyl-L-lysyl-D-alanyl-D-alanine higher than the highest sample concentration); Weissella viridescens [Maillard 2005]
- Y103F (no effect on activity); Weissella viridescens [Maillard 2005]
- Y215F (25-fold decrease of activity, increased Km for UDP-N-acetylmuramoyl-L-alanyl-D-glutamyl-L-lysyl-D-alanyl-D-alanine); Weissella viridescens [Maillard 2005]
- Y215L (insoluble protein); Weissella viridescens [Maillard 2005]
- Y256F (2.6-fold reduction of activity); Weissella viridescens [Maillard 2005]

Subunits:
- monomer (1 * 38000, crystal structure analysis); Weissella viridescens [Biarrotte-Sorin 2004]

Molecular weight:
- 38000 Da (crystal structure analysis); Weissella viridescens [Biarrotte-Sorin 2004]
- 40000 Da (PAGE); Weissella viridescens [Plapp 1970]

pH optimum:
- broad maximum; Weissella viridescens [Hegde 2003]
- 6.8-7.2 (L-alanyl-tRNA); Weissella viridescens [Plapp 1970]
- 7.2-7.6 (L-seryl-tRNA); Weissella viridescens [Plapp 1970]
- 7.5 (inhibition assay); Weissella viridescens [Fonvielle 2009]
- 7.5 (radioactive coupled FemX assay); Weissella viridescens [Chemama 2009]

pH range:
- pK values of 5.5 and 9.3; Weissella viridescens [Hegde 2003]
- 5.2-8.6 (L-alanyl-tRNA, about 80% of maximal activity at pH 5.2 and pH 8.6); Weissella viridescens [Plapp 1970]
- 5.5-9.1; Weissella viridescens [Hegde 2003]
- 6.1-8.6 (L-seryl-tRNA, about half-maximal activity at pH 6.1 and about 90% of maximal activity at pH 8.6); Weissella viridescens [Plapp 1970]

Temperature optimum:
- 25 °C (assay at); Weissella viridescens [Hegde 2003]
- 30 °C (assay at); Weissella viridescens [Plapp 1970]
- 30 °C (radioactive coupled FemX assay); Weissella viridescens [Chemama 2009]
- 37 °C (inhibition assay); Weissella viridescens [Chemama 2009, Fonvielle 2009]

Crystal structure:
- crystallized by vapor diffusion method; Weissella viridescens [Biarrotte-Sorin 2004]
- crystallized in the presence of UDP-N-acetylmuramoyl-L-alanyl-D-glutamyl-L-lysyl-D-alanyl-D-alanine by vapor diffusion method; Weissella viridescens [Maillard 2005]

Cloning:
- expressed as intein-tagged fusion protein; Weissella viridescens [Biarrotte-Sorin 2004]
- expression of wild-type and mutants as His-tagged proteins in Escherichia coli, in vitro transcription of tRNAs; Weissella viridescens [Hegde 2003]
- wild type and mutant enzymes expressed as His-tag fusion proteins in Escherichia coli TOP10; Weissella viridescens [Maillard 2005]

Purification:
- recombinant His-tagged wild-type and mutants from E. coli; Weissella viridescens [Hegde 2003]
- recombinant proteins using His-tag; Weissella viridescens [Maillard 2005]

Application:
- medicine (Fem transferases are considered as attractive targets for the development of novel antibiotics active against multi-resistant bacteria); Weissella viridescens [Fonvielle 2009]
- medicine (Fem transferases are considered attractive targets for the development of novel antibiotics active against multiply resistant bacteria); Weissella viridescens [Chemama 2009]
- medicine (potential target for antimicrobial drugs); Weissella viridescens [Biarrotte-Sorin 2004]

Enzyme: EC 2.3.2.10: UDP-N-acetylmuramoylpentapeptide-lysine N6-alanyltransferase.
Class: Transferases > Acyltransferases > Aminoacyltransferases
Synonyms: alanyl-transfer ribonucleate-uridine diphosphoacetylmuramoylpentapeptide transferase, alanyltransferase, alanyltransferase, uridine diphosphoacetylmuramoylpentapeptide lysine N6-, FemX, FemXWv, FemXWv transferase, UDP-N-acetylmuramoylpentapeptide lysine N6-alanyltransferase, uridine diphosphoacetylmuramoylpentapeptide lysine N6-alanyltransferase
KEGG pathways: Peptidoglycan biosynthesis
MetaCyc pathways: peptidoglycan cross-bridge biosynthesis IV (Weissella viridescens)
Protein:
- Weissella viridescens [Plapp 1970, Chemama 2009, Fonvielle 2009, Mellal 2013]
- femX gene; Weissella viridescens [Hegde 2003]
- formerly Lactobacillus viridescens; Weissella viridescens, Weissella viridescens CIP 102810 / ATCC 12706 [Maillard 2005]
- femX (Q9EY50); Weissella viridescens [Biarrotte-Sorin 2004]
Names used:
- alanyltransferase; Weissella viridescens [Chemama 2009]
- FemX; Weissella viridescens [Maillard 2005, Biarrotte-Sorin 2004, Mellal 2013]
- FemXWv; Weissella viridescens [Chemama 2009]
- FemXWv transferase; Weissella viridescens [Fonvielle 2009]

References:
[Plapp 1970] Plapp, R.; Strominger, J.L. Biosynthesis of the peptidoglycan of bacterial cell walls (1970), J. Biol. Chem., 245, 3673-3682.
[Hegde 2003] Hegde, S.S.; Blanchard, J.S. Kinetic and mechanistic characterization of recombinant Lactobacillus viridescens FemX (UDP-N-acetylmuramoyl pentapeptide-lysine N6-alanyltransferase) (2003), J. Biol. Chem., 278, 22861-22867.
[Maillard 2005] Maillard, A.P.; Biarrotte-Sorin, S.; Villet, R.; Mesnage, S.; Bouhss, A.; Sougakoff, W.; Mayer, C.; Arthur, M. Structure-based site-directed mutagenesis of the UDP-MurNAc-pentapeptide-binding cavity of the FemX alanyl transferase from Weissella viridescens (2005), J. Bacteriol., 187, 3833-3838.
[Biarrotte-Sorin 2004] Biarrotte-Sorin, S.; Maillard, A.P.; Delettre, J.; Sougakoff, W.; Arthur, M.; Mayer, C. Crystal structures of Weissella viridescens FemX and its complex with UDP-MurNAc-pentapeptide: Insights into FemABX family substrates recognition (2004), Structure, 12, 257-267.
[Chemama 2009] Chemama, M.; Fonvielle, M.; Arthur, M.; Valery, J.M.; Etheve-Quelquejeu, M. Synthesis of stable aminoacyl-tRNA analogues containing triazole as a bioisoster of esters (2009), Chemistry, 15, 1929-1938.
[Fonvielle 2009] Fonvielle, M.; Chemama, M.; Villet, R.; Lecerf, M.; Bouhss, A.; Valery, J.M.; Etheve-Quelquejeu, M.; Arthur, M. Aminoacyl-tRNA recognition by the FemXWv transferase for bacterial cell wall synthesis (2009), Nucleic Acids Res., 37, 1589-1601.
[Mellal 2013] Mellal, D.; Fonvielle, M.; Santarem, M.; Chemama, M.; Schneider, Y.; Iannazzo, L.; Braud, E.; Arthur, M.; Etheve-Quelquejeu, M. Synthesis and biological evaluation of non-isomerizable analogues of Ala-tRNAAla (2013), Org. Biomol. Chem., 11, 6161-6169.